Acetylthiocholine
Macaca fascicularis, Comparative Toxicogenomics Database, MeSH D000122

Interactions in context:
- ACHE protein results in increased hydrolysis of Acetylthiocholine (PMID 22407886)
